Ortholog: a disintegrin and metalloproteinase with thrombospondin motifs 14
KEGG ortholog K08628
Symbol: ADAMTS14
EC: 3.4.24.-

Functional classification:
  KEGG Orthology (KO) > Brite Hierarchies > Protein families: metabolism > Peptidases and inhibitors
  Peptidases and inhibitors > Metallo peptidases > Family M12: astacin/adamalysin family

Genes in model organisms:
  Homo sapiens (human): ADAMTS14
  Mus musculus (house mouse): Adamts14
  Rattus norvegicus (rat): Adamts14
  Danio rerio (zebrafish): adamts14

References:
  Jones GC and Riley GP. ADAMTS proteinases: a multi-domain, multi-functional family with roles in extracellular matrix turnover and arthritis. Arthritis Res Ther 7:160-9 (2005) doi:10.1186/ar1783
  Bolz H et al. Characterization of ADAMTS14, a novel member of the ADAMTS metalloproteinase family. Biochim Biophys Acta 1522:221-5 (2001) doi:10.1016/s0167-4781(01)00329-3
